NADH dehydrogenase [ubiquinone] iron-sulfur protein 5 (gene NDUFS5, UniProt O43920, HMDBP00141, locus 1p34.2-p33); also called CI-15 kDa, Complex I-15 kDa, NADH-ubiquinone oxidoreductase 15 kDa subunit

Organism: Homo sapiens
Location: Peripheral membrane protein; Mitochondrion inner membrane; Matrix side
General function: Involved in NADH dehydrogenase (ubiquinone) activity
Specific function: Accessory subunit of the mitochondrial membrane respiratory chain NADH dehydrogenase (Complex I), that is believed not to be involved in catalysis. Complex I functions in the transfer of electrons from NADH to the respiratory chain. The immediate electron acceptor for the enzyme is believed to be ubiquinone
Domains: Ndufs5 (PF10200)

Associated metabolites:
Fe2+; NADH; Sulfide; NAD; FAD; QH2; Ubiquinone-1; Ubiquinone-2

References:
PMID 15489334, PMID 12611891, PMID 9653160, PMID 10070614